S-Adenosylmethioninamine (cpd00837) in ModelSEED biochemistry

formula C14H24N6O3S, charge 2, mass 356.0; SMILES C[S+](CCC[NH3+])C[C@H]1O[C@@H](n2cnc3c(N)ncnc32)[C@H](O)[C@@H]1O; InChIKey ZUNBITIXDCPNSD-LSRJEVITSA-O

Synonyms: (3-azaniumylpropyl)(5'-deoxyadenosin-5'-yl)(methyl)sulfonium; (5-Deoxy-5-adenosyl)(3-aminopropyl)methylsulfonium; (5-Deoxy-5-adenosyl)(3-aminopropyl)methylsulfonium cation; (5-Deoxy-5-adenosyl)(3-aminopropyl)methylsulfonium salt; (5-deoxy-5-adenosyl)(3-aminopropyl) methylsulfonium salt; 3-amino-propyl-S-adenosine; S-adenosyl 3-(methylsulfanyl)propylamine; S-adenosyl 3-(methylthio)propylamine

KEGG C01137; MetaCyc S-ADENOSYLMETHIONINAMINE; ChEBI 57443; BiGG ametam

Formed in:
- S-Adenosyl-L-methionine + H+ => CO2 + S-Adenosylmethioninamine (rxn00127, EC 4.1.1.50)
- S-Adenosylmethioninamine [inside] <=> S-Adenosylmethioninamine [outside] (rxn32317)
- 5-Methylthioadenosine + N4-bis(aminopropyl)spermidine => S-Adenosylmethioninamine + N4-aminopropylspermidine (rxn46824)
Consumed in:
- Putrescine + S-Adenosylmethioninamine => H+ + 5-Methylthioadenosine + Spermidine (rxn01406, EC 2.5.1.16)
- Spermidine + S-Adenosylmethioninamine => H+ + 5-Methylthioadenosine + Spermine (rxn02061, EC 2.5.1.16, 2.5.1.22)
- 1,3-Propanediamine + S-Adenosylmethioninamine => 2 H+ + 5-Methylthioadenosine + Bis(3-aminopropyl)amine (rxn02343, EC 2.5.1.23)
- S-Adenosylmethioninamine + Cadaverine => H+ + 5-Methylthioadenosine + Aminopropylcadaverine (rxn12049, EC 2.5.1.16)
- Spermidine + S-Adenosylmethioninamine => 2 H+ + 5-Methylthioadenosine + Thermospermine (rxn16372, EC 2.5.1.79)
- Agmatine + S-Adenosylmethioninamine <=> H+ + 5-Methylthioadenosine + N1-aminopropylagmatine (rxn22960, EC 2.5.1.-, 2.5.1.104)
- S-Adenosylmethioninamine + Bis(3-aminopropyl)amine => H+ + 5-Methylthioadenosine + 1,5,9,13-tetraazatridecane (rxn40871, EC 2.5.1.126)
- Spermidine + S-Adenosylmethioninamine <=> 2 H+ + 5-Methylthioadenosine + N4-aminopropylspermidine (rxn40959)
- Spermidine + 2 S-Adenosylmethioninamine <=> 2 H+ + 2 5-Methylthioadenosine + N4-bis(aminopropyl)spermidine (rxn45494, EC 2.5.1.128)
- S-Adenosylmethioninamine + 1,5,9,13-tetraazatridecane => H+ + 5-Methylthioadenosine + N-(3-aminopropyl)-N'-(3-((3-aminopropyl)amino)propyl)-1,3-propanediamine (rxn46744, EC 2.5.1.127)
- Spermine + S-Adenosylmethioninamine <=> 2 H+ + 5-Methylthioadenosine + N(4)-aminopropylspermine (rxn51617)